oxidized [cytochrome P450] (cpd42737) in ModelSEED biochemistry

Consumed in:
- NADPH + 2 oxidized [cytochrome P450] <=> NADP + H+ + 2 reduced [cytochrome P450] (rxn49591)
- NADH + 2 oxidized [cytochrome P450] <=> NAD + H+ + 2 reduced [cytochrome P450] (rxn54285)